Signaling by noradrenaline mediated by ADRA2C receptor via G-alpha-o (inhibitory) (Human)
GO-CAM causal activity model. Organism: Homo sapiens.

Steps, upstream to downstream:
1. alpha2-adrenergic receptor activity, enabled by ADRA2C [direct assay: PMID 2842764]
   input: GNAO1 [PMID 2842764]
   occurs in: plasma membrane [PMID 16605244]
   part of: adenylate cyclase-inhibiting adrenergic receptor signaling pathway (part of negative regulation of norepinephrine secretion) [PMID 2842764]
   small-molecule activator (+): (R)-noradrenaline(1+)
   directly positively regulates (+) step 2 (GNAO1 G protein activity) [direct assay: PMID 37963465]
2. G protein activity, enabled by GNAO1 [sequence similarity: GO_REF:0000024]
   occurs in: cytoplasmic side of plasma membrane [PMID 33408414]
   part of: adenylate cyclase-inhibiting G protein-coupled receptor signaling pathway [PMID 29925951]
   directly negatively regulates (-) step 3 (ADCY6 adenylate cyclase activity) [sequence similarity: GO_REF:0000024]
3. adenylate cyclase activity, enabled by ADCY6 [direct assay: PMID 17916776, PMID 23842570]
   output: 3',5'-cyclic AMP [PMID 17916776, PMID 23842570]
   part of: adenylate cyclase-inhibiting G protein-coupled receptor signaling pathway [GO_REF:0000024]

Gene products: ADCY6, ADRA2C, GNAO1